# beta-arabinofuranosyltransferase
KEGG ortholog K20892
Symbol: RAY1
EC: 2.4.2.-

[Functional classification]
* KEGG Orthology (KO) > Brite Hierarchies > Protein families: metabolism > Glycosyltransferases
* Glycosyltransferases > Polysaccharide > Structural polysaccharide

[Genes in model organisms]
* Arabidopsis thaliana (thale cress): AT1G70630
* Oryza sativa japonica (Japanese rice): 9271764

[Cross-references]
* CAZy: GT77

[References]
* Gille S et al. Arabinosylation of a Yariv-precipitable cell wall polymer impacts plant growth as exemplified by the Arabidopsis glycosyltransferase mutant ray1. Mol Plant 6:1369-72 (2013) PMID:23396039
